Organisms with evidence: not recorded in this copy
Source: MetaCyc

Reactions in order:
1. (-)-medicarpin-3-O-glucoside + malonyl-CoA => (-)-medicarpin-3-O-glucoside-6''-malonate + coenzyme A (EC 2.3.1.115)
   enzyme: isoflavone-7-O-glucoside-6''-O-malonyltransferase, gene not recorded
   follows step 2, 4
2. (-)-medicarpin-3-O-glucoside-6''-malonate + H2O => H+ + malonate + (-)-medicarpin-3-O-glucoside
   enzyme: isoflavone-7-O-glucoside-6''-O-malonate malonylesterase, gene not recorded; activated by D-threo-isocitrate, citrate, (S)-malate, succinate; inhibited by p-hydroxymercuribenzoate, Hg2+
3. (-)-medicarpin-3-O-glucoside + H2O => (-)-medicarpin + D-glucopyranose
   enzyme: isoflavone-7-O-glucoside β-glucosidase, gene not recorded; inhibited by Hg2+
   follows step 4
4. UDP-α-D-glucose + (-)-medicarpin => H+ + (-)-medicarpin-3-O-glucoside + UDP (EC 2.4.1.170)
   enzyme: isoflavone-7-O-glucosyltransferase, gene not recorded

The pathway described above is: medicarpin conjugates interconversion

Identifier: PWY-2561
Pathway class: Isoflavonoid Phytoalexin Biosynthesis; Isoflavonoid Biosynthesis; Metabolite Interconversion
Linked pathways: (-)-medicarpin -> (-)-medicarpin biosynthesis
Expected taxonomic range: Fabaceae
Expected taxonomic range: Fabaceae
